Automatic matches of the figure's words to Homo sapiens gene names (unchecked): BCR, CD19, MYC, MDM2, BCL2, ATM, ATR, BAX, MCL1

Caption: Relapse-associated genes and pathways interacting with R-CHOP immunochemotherapy. DNA damage induced by chemotherapy activates the p53 pathway, thereby inhibiting cell proliferation by p21 upregulation and inducing apoptosis through regulation of BCL2-members. Rituximab inhibits several anti-apoptotic pathways leading to downregulation of anti-apoptotic BCL2 members, and regulation of MYC. MYC, in its turn, exerts multiple functions, including regulation of the p53 pathway and pro-apoptotic executioner proteins, BAX and BAK, and the cell cycle. Activation of the JAK-STAT pathway affects proliferation and apoptosis of lymphoma cells. TLR, Toll-like receptor; BCR, B cell receptor. Turquoise lines indicate regulation of the BCL2 family members.
Paper: Molecular Genetics of Relapsed Diffuse Large B-Cell Lymphoma: Insight into Mechanisms of Therapy Resistance. Madeleine R. Berendsen, et al. Cancers (Basel). 2020 Dec;12(12):3553. PMC7760867, F1
Pathway figure: Relapse-associated genes and pathways interacting with R-CHOP immunochemotherapy
